# Cycloastragenol-3-O-beta-D-xyloside + UDP-glucose <=> Astragaloside III + UDP
KEGG reaction R13807

[Equation]
Cycloastragenol-3-O-beta-D-xyloside + UDP-glucose <=> Astragaloside III + UDP

[Substrate-product pairs]
Astragaloside III / Cycloastragenol-3-O-beta-D-xyloside (RC00049)

[Pathways]
Biosynthesis of various plant secondary metabolites (map00999)

[Enzymes]
(EC 2.4.1.-)

[Orthologs]
cycloastragenol 2'-O-glucosyltransferase (UGT7, K29323)

[Comment]
2'-O-glucosyltransferase

[References]
Duan Y et al. Functional characterization of a cycloartenol synthase and four glycosyltransferases in the biosynthesis of cycloastragenol-type astragalosides  from Astragalus membranaceus. Acta Pharm Sin B 13:271-283 (2023) PMID:36815054
